Hydroxyquinol (cpd01822) in ModelSEED biochemistry

formula C6H6O3, charge 0, mass 126.0; SMILES Oc1ccc(O)c(O)c1; InChIKey GGNQRNBDZQJCCN-UHFFFAOYSA-N

Synonyms: 1,2,4-Benzenetriol; 1,2,4-Trihydroxybenzene; 1,2,4-benzenetriol; 1,2,4-trihydroxybenzene; 4-hydroxycatechol; Benzene-1,2,4-triol; Hydroxyhydroquinone; benzene-1,2,4-triol

KEGG C02814; MetaCyc CPD-8130; ChEBI 16971

Formed in:
- NADH + O2 + 2 H+ + Protocatechuate => H2O + NAD + CO2 + Hydroxyquinol (rxn01190, EC 1.13.11.-, 1.14.13.64)
- NADPH + O2 + 2 H+ + Protocatechuate => H2O + NADP + CO2 + Hydroxyquinol (rxn01191, EC 1.13.11.-, 1.14.13.64)
- NADPH + O2 + H+ + Resorcin => H2O + NADP + Hydroxyquinol (rxn03563, EC 1.14.13.219, 1.14.13.7)
- O2 + 4 H+ + 4-Nitrocatechol => H2O + Nitrite + Hydroxyquinol (rxn03577, EC 1.14.-.-)
- NADH + 2 H+ + Hydroxybenzoquinone <=> NAD + Hydroxyquinol (rxn03699, EC 1.6.5.7)
- NADPH + O2 + H+ + Quinol => H2O + NADP + Hydroxyquinol (rxn04666, EC 1.14.13.-)
- H2O + H+ + 4-Aminocatechol => NH3 + Hydroxyquinol (rxn16145)
- H2O + H+ + Aminohydroquinone => NH3 + Hydroxyquinol (rxn16147)
- NADH + O2 + H+ + Resorcin => H2O + NAD + Hydroxyquinol (rxn20708, EC 1.14.13.-, 1.14.13.220)
- H2O + 4-Nitrocatechol <=> Nitrite + Hydroxyquinol (rxn25119)
- O2 + FADH2 + Resorcin => H2O + FAD + Hydroxyquinol (rxn42158, EC 1.14.14.27)
- Quinol => Hydroxyquinol (rxn42856)
- H+ + 2-methoxyhydroquinone + a [Co(I) methoxylated-aromatic-compound-specific corrinoid protein] <=> Hydroxyquinol + a [methyl-Co(III) methoxylated-aromatic-compound-specific corrinoid protein] (rxn57496)
Consumed in:
- O2 + Hydroxyquinol => 2 H+ + Maleylacetate (rxn02745, EC 1.13.11.37)
- O2 + Hydroxyquinol => 2 H+ + 3-Hydroxy-cis,cis-muconate (rxn02852, EC 1.13.11.37)
- Hydroxyquinol => 3 H+ + Hydroxybenzoquinone (rxn04668, EC 1.1.-.-)
- H2O + NADP + Hydroxyquinol => NADPH + O2 + ADP + Quinol (rxn31717, EC 1.14.13.-)
- O2 + Hydroxyquinol => H+ + 2,4,6-trioxohexanoate (rxn44443, EC 1.13.11.M3)